2-chloro-4-(1-(4-fluorophenyl)-2,5-dimethyl-1H-imidazol-4-ylethynyl)pyridine
Mus musculus, Comparative Toxicogenomics Database, MeSH C000596770

2-chloro-4-(1-(4-fluorophenyl)-2,5-dimethyl-1H-imidazol-4-ylethynyl)pyridine results in increased expression of mRNA:
- Cyp2b10, Cyp3a11 (PMID 32458970)

2-chloro-4-(1-(4-fluorophenyl)-2,5-dimethyl-1H-imidazol-4-ylethynyl)pyridine results in increased activity of protein:
- Nr1i3 (PMID 32458970)

Interactions in context:
- NR1I3 gene mutant form inhibits the reaction [2-chloro-4-(1-(4-fluorophenyl)-2,5-dimethyl-1H-imidazol-4-ylethynyl)pyridine results in increased expression of CYP2B10 mRNA] (PMID 32458970)
- NR1I3 gene affects the susceptibility to 2-chloro-4-(1-(4-fluorophenyl)-2,5-dimethyl-1H-imidazol-4-ylethynyl)pyridine (PMID 32458970)

Effects on cell and tissue processes:
- 2-chloro-4-(1-(4-fluorophenyl)-2,5-dimethyl-1H-imidazol-4-ylethynyl)pyridine results in increased positive regulation of cell population proliferation, in Liver, Hepatocytes (PMID 32458970)
